RHOBTB2 (Homo sapiens): relations recorded in Comparative Toxicogenomics Database
Gene-to-gene relations here were derived automatically, often by joining two papers through a shared chemical. They need not mean that one gene acts on the other.

RHOBTB2 has its expression controlled by NOG [PMID 27188386].
RHOBTB2 is affected by Mercury [PMID 16823088]; Resveratrol [PMID 23557933]; S-(1,2-dichlorovinyl)-L-cysteine [PMID 35811015]; aflatoxin B1 [PMID 27153756]; all-trans-retinoic acid [PMID 23724009, 33167477]; alpha phellandrene [PMID 25075043]; benzo[a]pyrene [PMID 27901495]; bisphenol A [PMID 20678512, 27685785, 31601247, 32156529]; cadmium dichloride [PMID 26472689]; cisplatin [PMID 27594783]; copper(II) sulfate [PMID 19549813]; cosmetic [PMID 33325755]; cyclosporin A [PMID 27989131]; dicrotophos [PMID 28302478]; dorsomorphin [PMID 27188386]; doxorubicin [PMID 29803840]; flame retardant [PMID 33325755]; fulvestrant [PMID 31601247]; lipopolysaccharide [PMID 35811015]; paracetamol [PMID 22230336, 29067470, 33387578]; perfluorooctanoic acid [PMID 33325755]; phytoestrogen [PMID 33325755]; plasticiser [PMID 33325755]; silicon dioxide [PMID 25351596]; sodium arsenite [PMID 34032870].
RHOBTB2 is affected by sunitinib [PMID 31533062]; thimerosal [PMID 27188386]; valproic acid [PMID 23179753, 24383497, 25979313, 26272509, 27188386, 28001369].